Automatic matches of the figure's words to Homo sapiens gene names (unchecked): FZD4, NMUR1, LPAR3, LGR6, MRGPRX3, MRGPRX4, GPR151, OXER1, GPRC6A, MRGPRX1, VN1R17P, GPR166P, GRM1, GRM2, GRM3, GRM4, GRM5, GRM6, GRM7, GRM8, CASR, GABBR1, GABBR2, GPR156, GPR158, GPR179, GPRC5A, GPRC5B, GPRC5C, GPRC5D, PRRT2, PRKCA, PRKCB, PRKCD, PRKCE, PRKCG, PRKCH, PRKCI, PRKCQ, PRKCZ, PRKD3, PLCB1, PLCB2, PLCB3, PLCB4, PLCG1, PLCG2, GP6, MAPK1, MAPK3, MAPK11, MAPK12, MAPK13, MAPK14, MAPK8, MAPK9, MAPK10, GP1BA, AKT1, AKT2, AKT3, PIK3CA, PIK3CB, PIK3CD, PIK3CG, PIK3R3, PIK3R4, PIK3R5, PIK3R6, PIK3R1, PIK3R2, LDLR, LRP1

Caption: Platelet Signaling pathways. The signaling pathways induced by receptors on the surface of platelets including GPCR, GPVI, FcγIIa, GPIbα, integrin receptors and LDL-R share MAPK pathway, which leads to TXA2 production and granule secretion. In general, PIP2 can be hydrolyzed by PLCβ and PLCγ, leading to the generation of DAG and IP3. Both DAG and IP3 trigger Cal-DAG-GEFI generation and only DAG can induce numbers of isoforms of PKC activation, both of which activate the MAPK pathway. GPVI, FcγIIa, GPIbα and integrin (αIIbβ3, α2β1) can induce the activation of the PI3K/Akt pathway which triggers the MAPK pathway, Ca2+ mobilization upregulation and granule secretion. LDL-R, including TLR2, TLR4, TLR8 and Apo-ER2′, also activate the PI3K/Akt pathway and downstream MAPK pathway. PIP2, phosphatidylinositol 4,5-bisphosphate; PLCβ, phospholipase Cβ; PLCγ, phospholipase Cγ; DAG, diacylglycerol; IP3, 1,4,5-inositol trisphosphate; Cal-DAG-GEFI, diacylglycerol regulated guanine nucleotide exchange factor I; PKC, protein kinase C; LDL-R, Low-density lipoprotein receptors.
Paper: VWF, Platelets and the Antiphospholipid Syndrome. Shengshi Huang, et al. Int J Mol Sci. 2021 Apr;22(8):4200. PMC8074042, F2
Pathway figure: VWF, Platelets and the Antiphospholipid Syndrome
